Organism: Lactobacillus reuteri JCM 1112
Source: RegPrecise 3
Regulator type: RNA regulatory element
Size: 2 genes in 1 operons
Method: comparative genomics reconstruction; positions are relative to the first gene's start codon

Regulated operons:
Operon rplM-rpsI
  Element: TGGTATTTCTTTTCC... at -74 (score 19.9)
  rplM (LAR_1362): LSU ribosomal protein L13p (L13Ae)
  rpsI (LAR_1361): SSU ribosomal protein S9p (S16e)

Regulon: L13_leader regulon
Biological process: Ribosome biogenesis
Regulator family: RF00555
Regulog: L13_leader - Lactobacillaceae
